cyclamate
Type: synthetic organic

Targets:
1. TAS2R31 [TAS2R31] (antagonist; pIC50 1.8; human; PMID 28919036)
2. TAS2R43 [TAS2R43] (antagonist; pIC50 2.3; human; PMID 28919036)